Curated chemical-gene interactions, Comparative Toxicogenomics Database
Organism: Rattus norvegicus

The compound results in decreased activity of protein:
- Cyp1a2, Cyp2c11, Cyp2d1, Cyp2d2 (PMID 15696929)

The compound results in decreased expression of mRNA:
- Abcb1b (PMID 9815817)

The compound results in decreased expression of protein:
- Abcb1b (PMID 9815817)

Interactions in context:
- the compound affects the reaction [CYP2B1 results in increased susceptibility to Ifosfamide] (PMID 10415877)
- NQO1 protein results in increased metabolism of the compound (PMID 1701346)
- Glutathione inhibits the reaction [[the compound co-treated with NADP] results in decreased activity of TXNRD1 protein] (PMID 22694104)
- [the compound co-treated with NADP] results in decreased activity of TXNRD1 protein (PMID 22694104)

Effects on cell and tissue processes:
- Cyclic AMP promotes the reaction [the compound affects micronucleus organization], in Erythrocytes, Micronuclei, Chromosome-Defective (PMID 18621143)
- [the compound co-treated with Bromodeoxyuridine] results in decreased mitotic cell cycle, in Brain, Neuroglia, Cell Line, Tumor (PMID 2568944)
- the compound results in decreased mitotic cell cycle, in Neuroglia (PMID 1901354)

Compound: Mitomycin (MeSH D016685)
